OSBPL8, oxysterol binding protein-like 8 (Macaca mulatta)

Lipid-related gene in the LIPID MAPS Proteome Database (LMP014467). Gene ID 693338. UniProt F7DPV1.

Alternate names: oxysterol-binding protein-related protein 8;
Map Location: chromosome:11
Similarity: Belongs to the OSBP family.
Similarity: Contains 1 PH domain.
GO function: cholesterol binding (IEA)
GO process: fat cell differentiation (IEA); lipid transport (IEA); negative regulation of cell migration (IEA); negative regulation of sequestering of triglyceride (IEA); positive regulation of insulin receptor signaling pathway (IEA); positive regulation of protein kinase B signaling (IEA); protein localization to nuclear pore (IEA)
GO component: nuclear membrane (IEA)
Domains: Oxysterol-binding protein; Oxysterol-binding protein, conserved site; Pleckstrin homology domain; Pleckstrin homology-like domain